ATP5F1D: pathway-derived functional interactions
Reactome functional interaction network. Organism: Homo sapiens.

- ATP5F1D is functionally linked, without direction, to [same complex] ATP5F1A, ATP5F1B, ATP5F1C, ATP5F1E, ATP5MC1, ATP5MC2, ATP5MC3, ATP5ME, ATP5MF, ATP5MG, ATP5MJ, ATP5MK, ATP5PB, ATP5PD, ATP5PF, ATP5PO, DMAC2L, MT-ATP6, MT-ATP8.